isoprene
Homo sapiens, Comparative Toxicogenomics Database, MeSH C005059

Isoprene analog results in decreased expression of mRNA:
- MIR125B1, MIR1260A, MIR141, MIR148B, MIR16-1, MIR19A, MIR19B-1, MIR20A, MIR2116, MIR221, MIR24-1, MIR27B, MIR29A, MIR29C, MIR30A, MIR30C2, MIR30E, MIR324, MIR378H, MIR423, MIR424, MIR4443, MIR4455, MIR4531, MIR503, MIR549A, MIR93, MIRLET7C, MIRLET7D (PMID 31765140)

Isoprene results in increased expression of protein:
- CCND1, CCNE1, CDH2, SNAI2 (PMID 30236600)

Isoprene results in decreased expression of protein:
- CDH1, CDKN1A, CDKN1B, OCLN (PMID 30236600)

Isoprene results in increased phosphorylation of protein:
- MAPK1, MAPK3 (PMID 30236600)

Isoprene analog results in increased expression of mRNA:
- MIR423, MIR4284 (PMID 31765140)

Effects on cell and tissue processes:
- isoprene results in increased cell migration, in Endometrium, Cell Line, Tumor (PMID 30236600)
- isoprene affects cell population proliferation, in Endometrium, Cell Line, Tumor (PMID 30236600)
- isoprene results in increased reactive oxygen species biosynthetic process, in Endometrium, Cell Line, Tumor (PMID 30236600)
- isoprene affects regulation of respiratory gaseous exchange, in Lung (PMID 25108490)
